Reactions and enzymes of one metabolic pathway
1. ATP + acetate + CoA = ADP + phosphate + acetyl-CoA
   enzyme: acetate-CoA ligase (EC 6.2.1.1) [Homo sapiens ACSS1, ACSS2, ACSS3, DIP2A; Mus musculus Acss1, Acss2, Acss3, Dip2a; Saccharomyces cerevisiae S288C ACS1, ACS2; Escherichia coli K-12 acs; Arabidopsis thaliana ACS, AAE7; Bacillus subtilis subsp. subtilis str. 168 acsA]; acetate-CoA ligase (ADP-forming) (EC 6.2.1.13); carboxylic acid-CoA ligase (NDP-forming) (EC 6.2.1.B11)
   note: natural substrates
   ids: KEGG R00229; MetaCyc ACETATE--COA-LIGASE-ADP-FORMING-RXN; SABIO-RK 180; BRENDA BR64
Gene names in square brackets are Swiss-Prot proteins with that EC number.

Pathway: acetate and ATP formation from acetyl-CoA II (MetaCyc pathway; reactions matched in BKMS-react)